Organism: Brucella abortus (strain 2308)

Sub-pathway: AMP from IMP
Step 1 of 2: Adenylosuccinate synthetase, gene purA (BAB1_1695), UniProt Q2YQI5, EC 6.3.4.4
  IMP + L-aspartate + GTP = N(6)-(1,2-dicarboxyethyl)-AMP + GDP + phosphate + 2 H(+) [RHEA:15753]
  Cofactors: Mg(2+)
  Location: Cytoplasm
  Evidence for the pathway: by sequence model

Pathway: AMP biosynthesis via de novo pathway (purine metabolism) in Brucella abortus (strain 2308).
